Chlorophyll biosynthesis (light-independent): steps and enzymes across species

Class: Porphyrin-containing compound metabolism. Curated in 95 organisms.

Members:
- Light-independent protochlorophyllide reductase subunit B (EC 1.3.7.7), 88 proteins: chlorophyllide a + oxidized 2[4Fe-4S]-[ferredoxin] + 2 ADP + 2 phosphate = protochlorophyllide a + reduced 2[4Fe-4S]-[ferredoxin] + 2 ATP + 2 H2O
- Light-independent protochlorophyllide reductase iron-sulfur ATP-binding protein (EC 1.3.7.7), 65 proteins: chlorophyllide a + oxidized 2[4Fe-4S]-[ferredoxin] + 2 ADP + 2 phosphate = protochlorophyllide a + reduced 2[4Fe-4S]-[ferredoxin] + 2 ATP + 2 H2O
- Light-independent protochlorophyllide reductase subunit N (EC 1.3.7.7), 57 proteins: chlorophyllide a + oxidized 2[4Fe-4S]-[ferredoxin] + 2 ADP + 2 phosphate = protochlorophyllide a + reduced 2[4Fe-4S]-[ferredoxin] + 2 ATP + 2 H2O
- Magnesium-protoporphyrin IX monomethyl ester [oxidative] cyclase (EC 1.14.13.81), 24 proteins: Mg-protoporphyrin IX 13-monomethyl ester + 3 NADPH + 3 O2 + 2 H(+) = 3,8-divinyl protochlorophyllide a + 3 NADP(+) + 5 H2O
- Magnesium-protoporphyrin IX monomethyl ester [oxidative] cyclase 1 (EC 1.14.13.81), 3 proteins: Mg-protoporphyrin IX 13-monomethyl ester + 3 NADPH + 3 O2 + 2 H(+) = 3,8-divinyl protochlorophyllide a + 3 NADP(+) + 5 H2O
- Magnesium-protoporphyrin IX monomethyl ester [oxidative] cyclase 2 (EC 1.14.13.81), 3 proteins: Mg-protoporphyrin IX 13-monomethyl ester + 3 NADPH + 3 O2 + 2 H(+) = 3,8-divinyl protochlorophyllide a + 3 NADP(+) + 5 H2O
- Magnesium-protoporphyrin IX monomethyl ester [oxidative] cyclase 3 (EC 1.14.13.81), 1 protein: Mg-protoporphyrin IX 13-monomethyl ester + 3 NADPH + 3 O2 + 2 H(+) = 3,8-divinyl protochlorophyllide a + 3 NADP(+) + 5 H2O
- Magnesium-protoporphyrin O-methyltransferase (EC 2.1.1.11), 1 protein: Mg-protoporphyrin IX + S-adenosyl-L-methionine = Mg-protoporphyrin IX 13-monomethyl ester + S-adenosyl-L-homocysteine
